# methyl (2E,6E)-farnesoate,[reduced NADPH---hemoprotein reductase]:oxygen oxidoreductase
KEGG reaction R08148

[Equation]
Methyl farnesoate + [Reduced NADPH---hemoprotein reductase] + Oxygen <=> Juvenile hormone III + [Oxidized NADPH---hemoprotein reductase] + H2O

[Compounds]
- H2O (C00001, H2O)
- Oxygen (C00007, O2)
- [Reduced NADPH---hemoprotein reductase] (C03024)
- [Oxidized NADPH---hemoprotein reductase] (C03161)
- Juvenile hormone III (C09694, C16H26O3)
- Methyl farnesoate (C16503, C16H26O2)

[Substrate-product pairs]
- Juvenile hormone III / Methyl farnesoate (RC00201)

[Pathways]
- Insect hormone biosynthesis (map00981)
- Metabolic pathways (map01100)

[Modules]
- Juvenile hormone biosynthesis, insects, farnesyl-PP => juvenile hormone III (M01047)

[Enzymes]
- methyl farnesoate epoxidase (EC 1.14.14.127)

[Orthologs]
- methyl farnesoate epoxidase / farnesoate epoxidase (CYP15A1_C1, K14937)

[Cross-references]
- RHEA: 43731
